L-threonine degradation via oxydo-reductase pathway in Yersinia pseudotuberculosis serotype I (strain IP32953)

Class: Amino-acid degradation

Sub-pathway: glycine from L-threonine
Step 1 of 2: L-threonine 3-dehydrogenase, gene tdh (YPTB0057), UniProt Q66GC5, EC 1.1.1.103
  L-threonine + NAD(+) = (2S)-2-amino-3-oxobutanoate + NADH + H(+) [RHEA:13161]
  Cofactors: Zn(2+)
  Location: Cytoplasm
  Function: Catalyzes the NAD(+)-dependent oxidation of L-threonine to 2-amino-3-ketobutyrate.
  Evidence for the pathway: by sequence model
